EC 3.5.4.45: melamine deaminase (BRENDA)
Reaction: ammeline + H2O = ammelide + NH3
Class: Hydrolases > Acting on carbon-nitrogen bonds, other than peptide bonds > In cyclic amidines
Synonyms: triA
KEGG pathways: Microbial metabolism in diverse environments
MetaCyc pathways: melamine degradation

Seffernick, J.L.; Shapir, N.; Schoeb, M.; Johnson, G.; Sadowsky, M.J.; Wackett, L.P. Enzymatic degradation of chlorodiamino-s-triazine (2002), Appl. Environ. Microbiol., 68, 4672-4675.
Organisms: Acidovorax citrulli, Acidovorax citrulli NRRL B-12227
Protein: triA (Q9EYU0) [Acidovorax citrulli, Acidovorax citrulli NRRL B-12227]
Substrates and products: 2-chloro-4,6-diamino-s-triazine + H2O -> 2-chloro-4-amino-6-hydroxy-s-triazine + NH3 [Acidovorax citrulli, Acidovorax citrulli NRRL B-12227]; ammeline + H2O -> ammelide + NH3 [Acidovorax citrulli, Acidovorax citrulli NRRL B-12227]; melamine + H2O -> ammeline + NH3 [Acidovorax citrulli, Acidovorax citrulli NRRL B-12227]
Function: physiological function (melamine deaminase TriA catalyzes deamination of 2-chloro-4,6-diamino-s-triazine to produce 2-chloro-4-amino-6-hydroxy-s-triazine, which undergoes dechlorination via hydroxyatrazine ethylaminohydrolase AtzB to yield ammelide) [Acidovorax citrulli]
Cloning: expression in Escherichia coli [Acidovorax citrulli]
Names used: triA [Acidovorax citrulli]